Glycan: (D/LGal)1 (Gal)5 (Glc)1
KEGG glycan G05725

[Properties]
- Mass: 1153
- Composition: (D/LGal)1 (Gal)5 (Glc)1

[Cross-references]
- CCSD
- GlyTouCan: G25395JX
- JCGGDB: JCGG-STR011873
